DDC1 (SGD:S000006115)
GO-CAM causal activity model. Organism: Saccharomyces cerevisiae S288C.

Annotated activities:
- DDC1 acts in recombinational repair [genetic interaction: PMID 16840526]
- DDC1 acts in meiotic cell cycle [mutant phenotype: PMID 11825877]
- DDC1 acts in mitotic intra-S DNA damage checkpoint signaling [mutant phenotype: PMID 9311982]
- DDC1 acts in mitotic G2 DNA damage checkpoint signaling [mutant phenotype: PMID 9311982]
- DDC1 acts in meiotic recombination checkpoint signaling [mutant phenotype: PMID 11825877]
- DDC1 acts in mitotic G1 DNA damage checkpoint signaling [mutant phenotype: PMID 9311982]
- DDC1 has protein kinase activator activity [direct assay: PMID 31340146]
Other statements:
- DDC1 (located in condensed nuclear chromosome) [direct assay: PMID 11825877]
- DDC1 (located in nucleus) [high throughput direct assay: PMID 22842922]
- DDC1 (part of checkpoint clamp complex) [direct assay: PMID 9670034]